Glycosylphosphatidylinositol-anchor biosynthesis in Cricetulus griseus (Chinese hamster) (Cricetulus barabensis griseus)

Class: Glycolipid biosynthesis

Member: GPI-anchor transamidase component PIGU, gene PIGU, UniProt Q8CHJ0
  Location: Endoplasmic reticulum membrane; Multi-pass membrane protein
  Function: Component of the glycosylphosphatidylinositol-anchor (GPI-anchor) transamidase (GPI-T) complex that catalyzes the formation of the linkage between a proprotein and a GPI-anchor and participates in GPI anchored protein biosynthesis (PubMed:12802054). Binds the lipid portion of GPI-anchor. May act as an organizer in the transmembrane layer to recruit other subunits, and thus is essential for assembly of the complex (By similarity).
  Evidence for the pathway: experimental (PMID:12802054)
Member: GPI alpha-1,6-mannosyltransferase 2, gene PIGV, UniProt A0A8C2M425, EC 2.4.1.-
  a 2-acyl-6-(alpha-D-mannosyl-(1->4)-alpha-D-glucosaminyl)-1-(1-radyl,2-acyl-sn-glycero-3-phospho)-1D-myo-inositol + a di-trans,poly-cis-dolichyl beta-D-mannosyl phosphate => a 2-acyl-6-[alpha-D-mannosyl-(1->6)-alpha-D-mannosyl-(1->4)-alpha-D-glucosaminyl]-1-(1-radyl,2-acyl-sn-glycero-3-phospho)-1D-myo-inositol + a di-trans,poly-cis-dolichyl phosphate + H(+) [RHEA:60488] PMID:23694781
  a 2-acyl-6-[2-phosphoethanolamine-alpha-D-mannosyl-(1->4)-alpha-D-glucosaminyl]-1-(1-radyl,2-acyl-sn-glycero-3-phospho)-1D-myo-inositol + a di-trans,poly-cis-dolichyl beta-D-mannosyl phosphate => a 2-acyl-6-[alpha-D-mannosyl-(1->6)-2-phosphoethanolamine-alpha-D-mannosyl-(1->4)-alpha-D-glucosaminyl]-1-(1-radyl,2-acyl-sn-glycero-3-phospho)-1D-myo-inositol + a di-trans,poly-cis-dolichyl phosphate + H(+) [RHEA:60992] PMID:23694781
  Location: Endoplasmic reticulum membrane; Multi-pass membrane protein
  Evidence for the pathway: experimental (PMID:23694781)
